Type: protein
Organism: Homo sapiens

Curated causal relations that act on it:
CDK1 (Cyclin-dependent kinase 1) up-regulates [this protein] by phosphorylation at Ser34 (RPVSSAAsVYAGAGG).
  Evidence (PMID 9524113; Homo sapiens): We identified k18 ser33 as an interphase phosphorylation site, which increases its phosphorylation during mitosis in cultured cells and regenerating liver, and as an in vitro cdc2 kinase phosphorylation site. K18 ser33 phosphorylation dictates binding to 14_3_3 proteins

CAMK1 (Calcium/calmodulin-dependent protein kinase type 1) acts, with unknown effect, on [this protein] by phosphorylation at Ser53 (ISVSRSTsFRGGMGS).
  Evidence (PMID 7523419; Homo sapiens): Ser-52 in k18 is not glycosylated and matches consensus sequences for phosphorylation by cam kinase..these kinases can phosphorylate k18 in vitro predominantly at that site

CAMK2A (Calcium/calmodulin-dependent protein kinase type II subunit alpha) acts, with unknown effect, on [this protein] by phosphorylation at Ser53 (ISVSRSTsFRGGMGS).
  Evidence (PMID 7523419; NIH-3T3 cell): Ser-52 in K18 is not glycosylated and matches consensus sequences for phosphorylation by CAM kinase, S6 kinase and protein kinase C, and all these kinases can phosphorylate K18 in vitro predominantly at that site. Expression of K18 ser-52-->ala mutant in mammalian cells showed minimal phosphorylation but no distinguishable difference in filament assembly when compared with wild-type K18. In contrast, the ser-52 mutation played a clear but nonexclusive role in filament reorganization,

PRKCA (Protein kinase C alpha type) acts, with unknown effect, on [this protein] by phosphorylation at Ser53 (ISVSRSTsFRGGMGS).
  Evidence (PMID 7523419; in vitro): Ser-52 in K18 is not glycosylated and matches consensus sequences for phosphorylation by CAM kinase, S6 kinase and protein kinase C, and all these kinases can phosphorylate K18 in vitro predominantly at that site.

PRKCE (Protein kinase C epsilon type) acts, with unknown effect, on [this protein] by phosphorylation at Ser53 (ISVSRSTsFRGGMGS).
  Evidence (PMID 1374067; in vitro): In conclusion, we have shown that the PKCe catalytic fragment physically associates with and phosphorylates CK8/18 HT29 cells. The nature of this association and its physiological significance remain to be determined.

RPS6KA3 (Ribosomal protein S6 kinase alpha-3) acts, with unknown effect, on [this protein] by phosphorylation at Ser53 (ISVSRSTsFRGGMGS).
  Evidence (PMID 7523419; in vitro): Ser-52 in K18 is not glycosylated and matches consensus sequences for phosphorylation by CAM kinase, S6 kinase and protein kinase C, and all these kinases can phosphorylate K18 in vitro predominantly at that site.

Regulated entity: KRT18
Identifier: P05783
Protein name: Keratin, type I cytoskeletal 18